# TPP regulon

Organism: Chromobacterium violaceum ATCC 12472
Source: RegPrecise 3
Regulator type: RNA regulatory element
Size: 5 genes in 2 operons
Method: comparative genomics reconstruction; positions are relative to the first gene's start codon

Regulated operons:
Operon thiC
  Element: GGCATCGCTAGGGGT... at -223 (score 50.4)
  thiC (CV0235): Thiamin biosynthesis protein ThiC
Operon thiB-CV3163-thiP-thiQ
  Element: GCCCTGTCACCGGGG... at -146 (score 64.3)
  thiB (CV3164): Thiamin ABC transporter, substrate-binding component
  CV3163: conserved hypothetical protein
  thiP (CV3162): Thiamin ABC transporter, transmembrane component
  thiQ (CV3161): Thiamin ABC transporter, ATPase component

Biological process: Thiamine biosynthesis
Effector: Thiamine pyrophosphate
Regulator family: RF00059
Regulog: TPP - Various betaproteobacteria
